Pathway figure: WNT/Beta-catenin in regulating interactions of renal tubular epithelia/fibroblasts/macrophages
Paper: Cross-talk of renal cells through WNT signal transduction in the development of fibrotic kidneys. Yuhong Chen, et al. Front Cell Dev Biol. 2024;12(NA). PMC11860889, F2
Candidate Homo sapiens genes, from OCR of the figure and alias matching: WNT1, WNT2, WNT2B, WNT3, WNT3A, WNT4, WNT6, WNT7A, WNT7B, WNT8A, WNT8B, WNT9A, WNT9B, WNT10A, WNT10B, WNT11, WNT16, WNT5A, WNT5B, ETS1, ETS2, SNAI1, TWIST1, CXCL10, CXCL11, CXCL12, CXCL13, CXCL14, CXCL9, PF4, CXCL1, CXCL2, CXCL3, CXCL5, CXCL6, CXCL8, PPBP, ANGPT1, ANGPT2, ANGPT4, AREG, BDNF, CSF1, EFNA1, EFNA2, EFNA3, EFNA4, EFNA5, EGF, EREG, FGF1, FGF10, FGF16, FGF17, FGF18, FGF19, FGF2, FGF20, FGF21, FGF22, FGF23, FGF3, FGF4, FGF5, FGF6, FGF7, FGF8, FGF9, FLT3LG, HGF, IGF1, IGF2, INS, KITLG, NGF, NTF3, NTF4, PDGFA, PDGFB, PDGFC, PDGFD, PGF, TGFA, VEGFA, VEGFB, VEGFC, VEGFD, TGFB1, TGFB2, TGFB3, LARGE1, ITK, SLC22A3, MMP1, MMP2, MMP3, MMP7, MMP8, MMP9, MMP10, MMP11, MMP12, MMP13, MMP14, MMP15, MMP16, MMP17, MMP19, MMP20, MMP21, MMP23B, MMP24, MMP25, MMP26, MMP27, MMP28

Caption: Role of WNT/β-catenin in regulating interactions of renal tubular epithelia/fibroblasts/macrophages. In the early stages of fibrosis, injured renal tubular epithelial cells release pro-inflammatory mediators and chemokines, among others, to recruit and activate macrophages. Macrophages undergo M1 polarization, and M1 macrophages clear pathogens while secreting large amounts of pro-inflammatory factors, exacerbating tubular and interstitial damage. In the later stages of fibrosis, M2 macrophages (alternatively activated macrophages) gradually replace M1 macrophages. M2 macrophages promote the proliferation and activation of fibroblasts into myofibroblasts by secreting pro-fibrotic factors such as TGF-β and PDGF. Myofibroblasts synthesize large amounts of ECM, including collagen, fibronectin and hyaluronic acid. Fibroblasts promote macrophage activation, and activated macrophages can become myofibroblasts (MMT). The population of inflammatory fibroblasts is part of the intermediate state. In the process of differentiation from fibroblasts to myofibroblasts. Inflammatory fibroblast populations attract macrophages in the early stages of fibrosis and induce monocytes to differentiate into FOLR2+ macrophages. Subsequently, these FOLR2+ macrophages induce the transformation of pro-inflammatory fibroblast populations into myofibroblasts via the WNT/β-catenin pathway. Excessive ECM deposition disrupts the normal structure of renal tissue, leading to progressive irreversibility of fibrosis. Myofibroblasts can also originate from activated macrophages (MMT). Injured renal tubular epithelial cells undergo EMT, and Snail, Twist, ZEB, FOXC, and Ets are important transcription factors in the process of EMT. During EMT, renal tubular epithelial cells lose their polarity and tight junctions, and are gradually transformed into mesenchymal cells with fibroblast-like features, expressing mesenchymal markers such as α-SMA, and producing ECM components (especially Fibronectin) bind to Integrins in the tubular epithelium, altering cell adhesion properties and further inducing EMT. Meanwhile, the mechanical stress of ECM, which increases during fibrosis, can activate mechanosensory signaling pathways in the epithelium, which can also transmit signals via Integrins for the development of EMT. In normal tissue repair, MMPs maintain the dynamic balance of the ECM to promote tissue repair and regeneration by removing damaged tissue and degrading ECM components. But MMPs are over-activated in fibrotic environments, and MMPs not only degrade the basement membrane, making it easier for cells to migrate and facilitating the EMT process, but also participate in the degradation and remodelling of the ECM, which provides space for fibrotic tissue to expand, and release some pro-fibrotic cytokines that are bound and stored by the ECM, such as TGF-β, which further facilitates the activation of fibroblasts and ECM deposition, leading to increased fibrosis. Epithelial cells can autocrine WNT ligand in a fibrotic environment, activating WNT/β-catenin signaling to generate EMT, which allows epithelial cells to progressively lose epithelial properties (cell polarity and tight junctions) and to acquire fibroblastic properties. Paracrine WNT ligand activates neighbouring fibroblasts to promote their proliferation and activation into myofibroblasts, resulting in excessive ECM deposition. Paracrine WNT ligands also modulate the behaviour of macrophages, which undergo M2 polarisation and release pro-fibrotic factors. In fibroblasts, the maintenance of their activated state and pro-fibrotic phenotype is helped by autocrine and paracrine WNT. Activation of the WNT pathway induces pro-inflammatory activation of macrophages and polarization to the M2 phenotype, whereas macrophage-derived WNT affects fibroblast activation and proliferation. Similarly, renal tubular cells can directly interact with WNT ligands derived from macrophages and fibroblasts
